Pathway figure: Microenvironmental Regulation of Hematopoietic Stem Cells and Its Implications in Leukemogenesis
Paper: Microenvironmental Regulation of Hematopoietic Stem Cells and Its Implications in Leukemogenesis. Madhav Seshadri, et al. Curr Opin Hematol. ;23(4):339-345. PMC5086033, F1
Possible Homo sapiens genes, matched automatically to the figure's text: MSC, FOXC1, CXCL12, CDH2, PTPN13, CTNNB1, LEPR

Caption: In the osteoblastic niche near the bone surface several stromal cells as well as HSC-derived cells regulate HSC function. Scf, CXCL12, and several other secreted factors from stromal cells, in addition to direct interactions via CAMs promote HSC quiescence. Wnt effectors PTPN13 and β-catenin and signals from adipocytes and megakaryotes including leptin and FGF-1, respectively, may promote HSC differentiation and expansion. In the vascular niche there is controversy over the roles of arteriolar and sinusoidal zones, with evidence supporting the association of both with the quiescent HSC niche. Endothelial cells, sympathetic nerves, Schwann cells, macrophages, LepR+ cells, and Nestinhigh NG2+ stromal cells all play a role in regulating HSC function via multiple mechanisms including Scf and CXCL12 secretion, catecholaminergic signaling, TGFβ, and the Notch pathway.
